Regulated entity: ERF
Type: protein
Organism: Homo sapiens
Identifier: P50548
Protein name: ETS domain-containing transcription factor ERF

Curated causal relations that act on it:
MAPK1 (Mitogen-activated protein kinase 1) up-regulates ERF by phosphorylation at Ser161 (SPTEDPRsPPACSSS), Ser246 (RGGPEPLsPFPVSPL), Ser251 (PLSPFPVsPLAGPGS).
  Evidence (PMID 10330152; Homo sapiens): The experiments presented here indicate that erf is regulated during nuclear import and/or export and that this process depends on its phosphorylation by erks our analysis indicates that in addition to t526 (position 7), s161 (position 2), s246 (position 3), and s251 (position 4) are also phosphorylated in vitro by erk2 and in vivo after mitogenic stimulation (fig. 3a).

CDK1 (Cyclin-dependent kinase 1) down-regulates ERF by phosphorylation; acting in CyclinB/CDK1.
  Evidence (PMID 7588608; Homo sapiens): Consistent with the in vivo phosphorylation and inactivation by ras, erf is efficiently phosphorylated in vitro by erk2 and cdc2/cyclin b kinases, at sites similar to those detected in vivo. Furthermore, a single mutation at position 526 results in the loss of a specific phosphopeptide both in in vivo and in vitro (by erk2) labeling. Substitution of thr526 for glutamic acid also decreases the repression ability of erf

CyclinB/CDK1 (complex: CDK1, CCNB1) down-regulates ERF by phosphorylation.
  Evidence (PMID 7588608; Homo sapiens): Consistent with the in vivo phosphorylation and inactivation by ras, erf is efficiently phosphorylated in vitro by erk2 and cdc2/cyclin b kinases, at sites similar to those detected in vivo. Furthermore, a single mutation at position 526 results in the loss of a specific phosphopeptide both in in vivo and in vitro (by erk2) labeling. Substitution of thr526 for glutamic acid also decreases the repression ability of erf

MAPK1 (Mitogen-activated protein kinase 1) down-regulates ERF by phosphorylation at Thr526 (GEAGGPLtPRRVSSD).
  Evidence (PMID 7588608; Homo sapiens): Consistent with the in vivo phosphorylation and inactivation by ras, erf is efficiently phosphorylated in vitro by erk2 and cdc2/cyclin b kinases, at sites similar to those detected in vivo. Furthermore, a single mutation at position 526 results in the loss of a specific phosphopeptide both in in vivo and in vitro (by erk2) labeling. Substitution of thr526 for glutamic acid also decreases the repression ability of erf